A KEGG ortholog group

## Pathways
  Cytokine-cytokine receptor interaction (map04060)
  Viral protein interaction with cytokine and cytokine receptor (map04061)
  Inflammatory bowel disease (map05321)

## Functional classification
  KEGG Orthology (KO) > Brite Hierarchies > Protein families: signaling and cellular processes > Cytokine receptors
  KEGG Orthology (KO) > Brite Hierarchies > Protein families: signaling and cellular processes > CD molecules
  Cytokine receptors > Interleukin receptor families > IL1 receptor family
  CD molecules > Proteins

This ortholog is interleukin 18 receptor accessory protein.
KEGG ortholog K05174
Symbol: IL18RAP, ACPL, CD218b

## Genes in model organisms
  Homo sapiens (human): IL18RAP
  Mus musculus (house mouse): Il18rap
  Rattus norvegicus (rat): Il18rap

## References
  Born TL et al. Cloning of a novel receptor subunit, AcPL, required for interleukin-18 signaling. J Biol Chem 273:29445-50 (1998) PMID:9792649
